MNXR136483: rbs_320

Reaction: glycogen(n-m) (MNXM18184) + Maltodextrin (MNXM727746) = glycogen(n) (MNXM8680) + H2O (WATER)
Not balanced or not checked.
Compounds:
- glycogen(n-m) (MNXM18184; seedM:cpd16178)
- Maltodextrin (MNXM727746; seedM:cpd11976)
- glycogen(n) (MNXM8680; seedM:cpd16177)
- H2O (WATER; mnx:WATER), H2O, charge 0, SMILES [H]O[H]

The same reaction in each source database:
- ModelSEED rxn11106 (rbs_320): H2O + glycogen(n) = Maltodextrin + glycogen(n-m)
